Kinetic measurements of one enzymatic reaction
Homo sapiens: chymase (EC 3.4.21.39), CMA1 (P23946). Source: Multiple Determinants for theH igh Substrate Specificity of an Angiotensin II-forming Chymase from the Human Heart (PMID 1918036).
  forward direction; tissue heart; rate law Michaelis-Menten; recombinant; pH 8, 37 °C; concentration(unknown compound) 1.08e-10 to 2.165e-09 M, concentration(Angiotensin I) 1e-05 to 0.0007 M, kcat/Km(Angiotensin I) 1e+06 M^-1 s^-1, kcat 29 ± 1 s^-1, Km(Angiotensin I) 2.9e-05 ± 1e-06 M

Reaction: H2O + Angiotensin I <-> Angiotensin II + His-Leu-Val-IIe-His (SABIO-RK)
MetaNetX Reaction: MNXR130919